Pathway: Isoquinoline alkaloid biosynthesis
KEGG reference pathway map00950
Class: Metabolism > Biosynthesis of other secondary metabolites

Isoquinoline alkaloids are tyrosine-derived plant alkaloids with an isoquinoline skeleton. Among them benzylisoquinoline alkaloids form an important group with potent pharmacological activity, including analgesic compounds of morphine and codeine, and anti-infective agents of berberine, palmatine, and magnoflorine. Biosynthesis of isoquinoline alkaloids proceeds via decarboxylation of tyrosine or DOPA to yield dopamine, which together with 4-hydroxyphenylacetaldehyde, an aldehyde derived from tyrosine, is converted to reticuline, an important precursor of various benzylisoquinoline alkaloids.

Noscapine biosynthesis, (S)-reticuline => noscapine (module M00946)
1. (S)-Reticuline => (S)-Scoulerine. Reaction R03831: (S)-Reticuline + Oxygen <=> (S)-Scoulerine + Hydrogen peroxide [EC 1.21.3.3]. Catalysed by reticuline oxidase (BBE1, K00307).
2. (S)-Scoulerine => Isocorypalmine. Reaction R03835: S-Adenosyl-L-methionine + (S)-Scoulerine <=> S-Adenosyl-L-homocysteine + Isocorypalmine [EC 2.1.1.117]. Catalysed by (S)-scoulerine 9-O-methyltransferase (SMT, K13397).
3. Isocorypalmine => (S)-Canadine. Reaction R04400: Isocorypalmine + [Reduced NADPH---hemoprotein reductase] + Oxygen <=> (S)-Canadine + [Oxidized NADPH---hemoprotein reductase] + 2 H2O [EC 1.14.19.68]. Catalysed by (S)-stylopine/(S)-canadine/(S)-nandinine synthase (CYP719A1_2_3_13, K13395).
4. (S)-Canadine => (S)-cis-N-Methylcanadine. Reaction R08789: S-Adenosyl-L-methionine + (S)-Canadine <=> S-Adenosyl-L-homocysteine + (S)-cis-N-Methylcanadine [EC 2.1.1.122]. Catalysed by (S)-tetrahydroprotoberberine N-methyltransferase (K13396).
5. (S)-cis-N-Methylcanadine => (S)-1-Hydroxy-cis-N-methylcanadine. Reaction R11687: (S)-cis-N-Methylcanadine + [Reduced NADPH---hemoprotein reductase] + Oxygen <=> (S)-1-Hydroxy-cis-N-methylcanadine + [Oxidized NADPH---hemoprotein reductase] + H2O [EC 1.14.14.166]. Catalysed by (S)-N-methylcanadine 1-hydroxylase (CYP82Y1, K20621).
6. (S)-1-Hydroxy-cis-N-methylcanadine => (13S,14R)-1,13-Dihydroxy-cis-N-methylcanadine. Reaction R11688: (S)-1-Hydroxy-cis-N-methylcanadine + [Reduced NADPH---hemoprotein reductase] + Oxygen <=> (13S,14R)-1,13-Dihydroxy-cis-N-methylcanadine + [Oxidized NADPH---hemoprotein reductase] + H2O [EC 1.14.14.163]. Catalysed by (S)-1-hydroxy-N-methylcanadine 13-hydroxylase (CYP82X2, K22094).
7. (13S,14R)-1,13-Dihydroxy-cis-N-methylcanadine => (13S,14R)-13-O-Acetyl-1-hydroxy-cis-N-methylcanadine. Reaction R11689: (13S,14R)-1,13-Dihydroxy-cis-N-methylcanadine + Acetyl-CoA <=> (13S,14R)-13-O-Acetyl-1-hydroxy-cis-N-methylcanadine + CoA [EC 2.3.1.285]. Catalysed by (13S,14R)-1,13-dihydroxy-N-methylcandine 13-O-acetyltransferase (AT1, K22095).
8. (13S,14R)-13-O-Acetyl-1-hydroxy-cis-N-methylcanadine => (13S,14R)-13-O-Acetyl-1,8-dihydroxy-cis-N-methylcanadine. Reaction R11690: (13S,14R)-13-O-Acetyl-1-hydroxy-cis-N-methylcanadine + [Reduced NADPH---hemoprotein reductase] + Oxygen <=> (13S,14R)-13-O-Acetyl-1,8-dihydroxy-cis-N-methylcanadine + [Oxidized NADPH---hemoprotein reductase] + H2O [EC 1.14.14.167]. Catalysed by (13S,14R)-13-O-acetyl-1-hydroxy-N-methylcanadine 8-hydroxylase (CYP82X1, K22096).
9. (13S,14R)-13-O-Acetyl-1,8-dihydroxy-cis-N-methylcanadine => 4'-O-Desmethyl-3-O-acetylpapaveroxine. Reaction R11691: (13S,14R)-13-O-Acetyl-1,8-dihydroxy-cis-N-methylcanadine <=> 4'-O-Desmethyl-3-O-acetylpapaveroxine + H+. Non-enzymatic.
10. 4'-O-Desmethyl-3-O-acetylpapaveroxine => 3-O-Acetylpapaveroxine. Reaction R11692: 4'-O-Desmethyl-3-O-acetylpapaveroxine + S-Adenosyl-L-methionine <=> 3-O-Acetylpapaveroxine + S-Adenosyl-L-homocysteine [EC 2.1.1.352, 2.1.1.-]. Catalysed by 3-O-acetyl-4'-O-demethylpapaveroxine 4'-O-methyltransferase subunit OMT2 (OMT2, K23157); 3-O-acetyl-4'-O-demethylpapaveroxine 4'-O-methyltransferase subunit OMT3 (OMT3, K23158).
11. 3-O-Acetylpapaveroxine => Papaveroxine. Reaction R11693: 3-O-Acetylpapaveroxine + H2O <=> Papaveroxine + Acetate [EC 3.1.1.105]. Catalysed by 3-O-acetylpapaveroxine carboxylesterase (CXE1, K22097).
12. Reaction R10018: Papaveroxine <=> Narcotine hemiacetal. Non-enzymatic.
13. Narcotine hemiacetal => alpha-Narcotine. Reaction R10020: Narcotine hemiacetal + NAD+ <=> alpha-Narcotine + NADH + H+ [EC 1.1.1.415]. Catalysed by noscapine synthase (SDR1, NOS, K22098).

Morphine biosynthesis, (S)-reticuline => morphine (module M00944)
1. (S)-Reticuline => 1,2-Dehydroreticuline. Reaction R03833: (S)-Reticuline + [Reduced NADPH---hemoprotein reductase] + Oxygen <=> 1,2-Dehydroreticuline + [Oxidized NADPH---hemoprotein reductase] + 2 H2O [EC 1.14.19.54]. Catalysed by 1,2-dehydroreticuline synthase/reductase (REPI, K22093).
2. 1,2-Dehydroreticuline => (R)-Reticuline. Reaction R04695: (R)-Reticuline + NADP+ <=> 1,2-Dehydroreticuline + NADPH [EC 1.5.1.27]. Catalysed by 1,2-dehydroreticuline synthase/reductase (REPI, K22093).
3. (R)-Reticuline => Salutaridine. Reaction R04696: (R)-Reticuline + [Reduced NADPH---hemoprotein reductase] + Oxygen <=> Salutaridine + [Oxidized NADPH---hemoprotein reductase] + 2 H2O [EC 1.14.19.67]. Catalysed by salutaridine synthase (CYP719B1, K13391).
4. Salutaridine => Salutaridinol. Reaction R04697: Salutaridinol + NADP+ <=> Salutaridine + NADPH + H+ [EC 1.1.1.248]. Catalysed by salutaridine reductase (NADPH) (SALR, K13392).
5. Salutaridinol => 7-O-Acetylsalutaridinol. Reaction R04723: Acetyl-CoA + Salutaridinol <=> CoA + 7-O-Acetylsalutaridinol [EC 2.3.1.150]. Catalysed by salutaridinol 7-O-acetyltransferase (SALAT, K13393).
6. 7-O-Acetylsalutaridinol => Thebaine. Reaction R04769: 7-O-Acetylsalutaridinol <=> Thebaine + Acetate [EC 4.2.99.24]. Catalysed by thebaine synthase (THS, K01742).
7. Thebaine => Oripavine. Reaction R05127: Thebaine + 2-Oxoglutarate + Oxygen <=> Oripavine + Formaldehyde + Succinate + CO2 [EC 1.14.11.32]. Catalysed by codeine 3-O-demethylase (CODM, K14975).
8. Oripavine => Morphinone. Reaction R03698: Oripavine + 2-Oxoglutarate + Oxygen <=> Morphinone + Formaldehyde + Succinate + CO2 [EC 1.14.11.31]. Catalysed by thebaine 6-O-demethylase (T6ODM, K14976).
9. Morphinone => Morphine. Reaction R03592: Morphine + NADP+ <=> Morphinone + NADPH + H+ [EC 1.1.1.218, 1.1.1.247]. Catalysed by morphine 6-dehydrogenase (morA, K03378); codeinone reductase (COR1, K13394).

Sanguinarine biosynthesis, (S)-reticuline => sanguinarine (module M00945)
1. (S)-Reticuline => (S)-Scoulerine. Reaction R03831 (BBE1), as in step 1 of module M00946.
2. (S)-Scoulerine => (S)-Cheilanthifoline. Reaction R03834: (S)-Scoulerine + [Reduced NADPH---hemoprotein reductase] + Oxygen <=> (S)-Cheilanthifoline + [Oxidized NADPH---hemoprotein reductase] + 2 H2O [EC 1.14.19.65]. Catalysed by (S)-cheilanthifoline synthase (CYP719A14, K21070).
3. (S)-Cheilanthifoline => Stylopine. Reaction R04690: (S)-Cheilanthifoline + [Reduced NADPH---hemoprotein reductase] + Oxygen <=> Stylopine + [Oxidized NADPH---hemoprotein reductase] + 2 H2O [EC 1.14.19.64]. Catalysed by (S)-stylopine/(S)-canadine/(S)-nandinine synthase (CYP719A1_2_3_13, K13395).
4. Stylopine => (S)-cis-N-Methylstylopine. Reaction R04691: Stylopine + S-Adenosyl-L-methionine <=> (S)-cis-N-Methylstylopine + S-Adenosyl-L-homocysteine [EC 2.1.1.122]. Catalysed by (S)-tetrahydroprotoberberine N-methyltransferase (K13396).
5. (S)-cis-N-Methylstylopine => Protopine. Reaction R04700: (S)-cis-N-Methylstylopine + [Reduced NADPH---hemoprotein reductase] + Oxygen <=> Protopine + [Oxidized NADPH---hemoprotein reductase] + H2O [EC 1.14.14.97]. Catalysed by methyltetrahydroprotoberberine 14-monooxygenase (CYP82N4, K21692).
6. Protopine => 6-Hydroxyprotopine. Reaction R04699: Protopine + [Reduced NADPH---hemoprotein reductase] + Oxygen <=> 6-Hydroxyprotopine + [Oxidized NADPH---hemoprotein reductase] + H2O [EC 1.14.14.98]. Catalysed by protopine 6-monooxygenase (CYP82N2_3, K21693).
7. 6-Hydroxyprotopine => Dihydrosanguinarine. Reaction R04701: 6-Hydroxyprotopine <=> Dihydrosanguinarine + 2 H2O. Non-enzymatic.
8. Dihydrosanguinarine => Sanguinarine. Reaction R04703: Dihydrosanguinarine + Oxygen + H+ <=> Sanguinarine + Hydrogen peroxide [EC 1.3.3.8, 1.5.3.12]. Catalysed by tetrahydroprotoberberine oxidase / dihydrobenzophenanthridine oxidase (STOX, DBOX, K22089).

Reticuline biosynthesis, dopamine + 4HPAA => (S)-reticuline (module M00943)
1. 4-Hydroxyphenylacetaldehyde + Dopamine => (S)-Norcoclaurine. Reaction R04305: 4-Hydroxyphenylacetaldehyde + Dopamine <=> (S)-Norcoclaurine + H2O [EC 3.5.99.14]. Catalysed by (S)-norcoclaurine synthase (NCS, K13382).
2. (S)-Norcoclaurine => (S)-Coclaurine. Reaction R05123: S-Adenosyl-L-methionine + (S)-Norcoclaurine <=> S-Adenosyl-L-homocysteine + (S)-Coclaurine [EC 2.1.1.128]. Catalysed by (RS)-norcoclaurine 6-O-methyltransferase (K13383).
3. (S)-Coclaurine => (S)-N-Methylcoclaurine. Reaction R04692: S-Adenosyl-L-methionine + (S)-Coclaurine <=> S-Adenosyl-L-homocysteine + (S)-N-Methylcoclaurine + H+ [EC 2.1.1.115, 2.1.1.140]. Catalysed by (RS)-1-benzyl-1,2,3,4-tetrahydroisoquinoline N-methyltransferase (CNMT, K13384).
4. (S)-N-Methylcoclaurine => 3'-Hydroxy-N-methyl-(S)-coclaurine. Reaction R05732: (S)-N-Methylcoclaurine + [Reduced NADPH---hemoprotein reductase] + Oxygen <=> 3'-Hydroxy-N-methyl-(S)-coclaurine + [Oxidized NADPH---hemoprotein reductase] + H2O [EC 1.14.14.102]. Catalysed by N-methylcoclaurine 3'-monooxygenase (CYP80B1, K13385).
5. 3'-Hydroxy-N-methyl-(S)-coclaurine => (S)-Reticuline. Reaction R03832: S-Adenosyl-L-methionine + 3'-Hydroxy-N-methyl-(S)-coclaurine <=> S-Adenosyl-L-homocysteine + (S)-Reticuline + H+ [EC 2.1.1.116]. Catalysed by 3'-hydroxy-N-methyl-(S)-coclaurine 4'-O-methyltransferase (K13386).

Further reactions
* Reaction R08460: (S)-Reticuline <=> (S)-Isoboldine.
* (S)-Reticuline => Laudanine. Reaction R08787: (S)-Reticuline + S-Adenosyl-L-methionine <=> Laudanine + S-Adenosyl-L-homocysteine [EC 2.1.1.291]. Catalysed by (R,S)-reticuline 7-O-methyltransferase (PSOMT1, K13390).
* (S)-Reticuline => (S)-Corytuberine. Reaction R08790: (S)-Reticuline + [Reduced NADPH---hemoprotein reductase] + Oxygen <=> (S)-Corytuberine + [Oxidized NADPH---hemoprotein reductase] + 2 H2O [EC 1.14.19.51, 1.14.21.-]. Catalysed by (S)-corytuberine synthase (CYP80G2, K13389).
* (S)-Corytuberine => Magnoflorine. Reaction R08791: (S)-Corytuberine + S-Adenosyl-L-methionine <=> Magnoflorine + S-Adenosyl-L-homocysteine [EC 2.1.1.337]. Catalysed by reticuline N-methyltransferase (RNMT, K21580).
* Isocorypalmine => Columbamine. Reaction R03722: Isocorypalmine + 2 Oxygen <=> Columbamine + 2 Hydrogen peroxide [EC 1.3.3.8]. Catalysed by tetrahydroprotoberberine oxidase / dihydrobenzophenanthridine oxidase (STOX, DBOX, K22089).
* Columbamine => Berberine. Reaction R00044: 2 Columbamine + Oxygen <=> 2 Berberine + 2 H2O [EC 1.21.3.2]. Enzyme: columbamine oxidase.
* Berberine => (R)-Canadine. Reaction R07169: (R)-Canadine + 2 NADP+ <=> Berberine + 2 NADPH + 2 H+ [EC 1.5.1.31]. Enzyme: berberine reductase.
* Columbamine => Palmatine. Reaction R03721: S-Adenosyl-L-methionine + Columbamine <=> S-Adenosyl-L-homocysteine + Palmatine [EC 2.1.1.118]. Catalysed by columbamine O-methyltransferase (K13398).
* Palmatine => Corydaline. Reaction R07241: S-Adenosyl-L-methionine + Palmatine + 2 NADPH <=> S-Adenosyl-L-homocysteine + Corydaline + 2 NADP+ [EC 2.1.1.147]. Enzyme: corydaline synthase.
* Isocorypalmine => Tetrahydropalmatine. Reaction R04077: S-Adenosyl-L-methionine + Isocorypalmine <=> S-Adenosyl-L-homocysteine + Tetrahydropalmatine [EC 2.1.1.89]. Enzyme: tetrahydrocolumbamine 2-O-methyltransferase.
* Tetrahydropalmatine => Palmatine. Reaction R08795: Tetrahydropalmatine + 2 Oxygen + H+ <=> Palmatine + 2 Hydrogen peroxide [EC 1.3.3.8]. Catalysed by tetrahydroprotoberberine oxidase / dihydrobenzophenanthridine oxidase (STOX, DBOX, K22089).
* (S)-Canadine => Berberine. Reaction R02880: (S)-Canadine + 2 Oxygen + H+ <=> Berberine + 2 Hydrogen peroxide [EC 1.3.3.8]. Catalysed by tetrahydroprotoberberine oxidase / dihydrobenzophenanthridine oxidase (STOX, DBOX, K22089).
* (S)-cis-N-Methylcanadine => Allocryptopine. Reaction R03842: (S)-cis-N-Methylcanadine + [Reduced NADPH---hemoprotein reductase] + Oxygen <=> Allocryptopine + [Oxidized NADPH---hemoprotein reductase] + H2O [EC 1.14.14.97]. Catalysed by methyltetrahydroprotoberberine 14-monooxygenase (CYP82N4, K21692).
* 4'-O-Desmethyl-3-O-acetylpapaveroxine => 4'-O-Desmethylpapaveroxine. Reaction R11694: 4'-O-Desmethyl-3-O-acetylpapaveroxine + H2O <=> 4'-O-Desmethylpapaveroxine + Acetate [EC 3.1.1.105]. Catalysed by 3-O-acetylpapaveroxine carboxylesterase (CXE1, K22097).
* Reaction R11695: 4'-O-Desmethylpapaveroxine <=> Narcotoline hemiacetal. Non-enzymatic.
* Narcotoline hemiacetal => Narcotoline. Reaction R11696: Narcotoline hemiacetal + NAD+ <=> Narcotoline + NADH + H+ [EC 1.1.1.415]. Catalysed by noscapine synthase (SDR1, NOS, K22098).
* Narcotoline => alpha-Narcotine. Reaction R12262: Narcotoline + S-Adenosyl-L-methionine <=> alpha-Narcotine + S-Adenosyl-L-homocysteine [EC 2.1.1.352]. Catalysed by 3-O-acetyl-4'-O-demethylpapaveroxine 4'-O-methyltransferase subunit OMT2 (OMT2, K23157); 3-O-acetyl-4'-O-demethylpapaveroxine 4'-O-methyltransferase subunit OMT3 (OMT3, K23158).
* (R)-Reticuline => Laudanine. Reaction R08788: (R)-Reticuline + S-Adenosyl-L-methionine <=> Laudanine + S-Adenosyl-L-homocysteine [EC 2.1.1.291]. Catalysed by (R,S)-reticuline 7-O-methyltransferase (PSOMT1, K13390).
* Thebaine => Neopinone. Reaction R05126: Thebaine + 2-Oxoglutarate + Oxygen <=> Neopinone + Formaldehyde + Succinate + CO2 [EC 1.14.11.31]. Catalysed by thebaine 6-O-demethylase (T6ODM, K14976).
* Neopinone => Codeinone. Reaction R05125: Codeinone <=> Neopinone [EC 5.3.3.24]. Catalysed by neopinone isomerase (NISO, K01828).
* Codeinone => Codeine. Reaction R05124: Codeine + NADP+ <=> Codeinone + NADPH + H+ [EC 1.1.1.247]. Catalysed by codeinone reductase (COR1, K13394).
* Codeine => Morphine. Reaction R09402: Codeine + 2-Oxoglutarate + Oxygen <=> Morphine + Formaldehyde + Succinate + CO2 [EC 1.14.11.32]. Catalysed by codeine 3-O-demethylase (CODM, K14975).
* Morphine => Morphinone. Reaction R03591: Morphine + NAD+ <=> Morphinone + NADH + H+ [EC 1.1.1.218]. Catalysed by morphine 6-dehydrogenase (morA, K03378).
* Dihydrosanguinarine => 10-Hydroxydihydrosanguinarine. Reaction R04702: Dihydrosanguinarine + [Reduced NADPH---hemoprotein reductase] + Oxygen <=> 10-Hydroxydihydrosanguinarine + [Oxidized NADPH---hemoprotein reductase] + H2O [EC 1.14.14.100]. Enzyme: dihydrosanguinarine 10-monooxygenase.
* 10-Hydroxydihydrosanguinarine => Dihydrochelirubine. Reaction R04707: S-Adenosyl-L-methionine + 10-Hydroxydihydrosanguinarine <=> S-Adenosyl-L-homocysteine + Dihydrochelirubine + H+ [EC 2.1.1.119]. Enzyme: 10-hydroxydihydrosanguinarine 10-O-methyltransferase.
* Dihydrochelirubine => Chelirubine. Reaction R04706: Dihydrochelirubine + Oxygen + H+ <=> Chelirubine + Hydrogen peroxide [EC 1.5.3.12]. Enzyme: dihydrobenzophenanthridine oxidase.
* Dihydrochelirubine => 12-Hydroxydihydrochelirubine. Reaction R04708: Dihydrochelirubine + [Reduced NADPH---hemoprotein reductase] + Oxygen <=> 12-Hydroxydihydrochelirubine + [Oxidized NADPH---hemoprotein reductase] + H2O [EC 1.14.14.101]. Enzyme: dihydrochelirubine 12-monooxygenase.
* 12-Hydroxydihydrochelirubine => Dihydromacarpine. Reaction R04705: S-Adenosyl-L-methionine + 12-Hydroxydihydrochelirubine <=> S-Adenosyl-L-homocysteine + Dihydromacarpine + H+ [EC 2.1.1.120]. Enzyme: 12-hydroxydihydrochelirubine 12-O-methyltransferase.
* Dihydromacarpine => Macarpine. Reaction R04768: Dihydromacarpine + Oxygen + H+ <=> Macarpine + Hydrogen peroxide [EC 1.5.3.12]. Enzyme: dihydrobenzophenanthridine oxidase.
* Dopamine + 3,4-Dihydroxyphenylacetaldehyde => (S)-Norlaudanosoline. Reaction R04084: 3,4-Dihydroxyphenylacetaldehyde + Dopamine <=> (S)-Norlaudanosoline + H2O [EC 3.5.99.14]. Catalysed by (S)-norcoclaurine synthase (NCS, K13382).
* (S)-Norlaudanosoline => (S)-6-O-Methylnorlaudanosoline. Reaction R05214: S-Adenosyl-L-methionine + (S)-Norlaudanosoline <=> S-Adenosyl-L-homocysteine + (S)-6-O-Methylnorlaudanosoline [EC 2.1.1.128]. Catalysed by (RS)-norcoclaurine 6-O-methyltransferase (K13383).
* (S)-6-O-Methylnorlaudanosoline => (S)-Norreticuline. Reaction R05212: S-Adenosyl-L-methionine + (S)-6-O-Methylnorlaudanosoline <=> S-Adenosyl-L-homocysteine + (S)-Norreticuline [EC 2.1.1.116]. Catalysed by 3'-hydroxy-N-methyl-(S)-coclaurine 4'-O-methyltransferase (K13386).
* (S)-Norreticuline => (S)-Reticuline. Reaction R05211: S-Adenosyl-L-methionine + (S)-Norreticuline <=> S-Adenosyl-L-homocysteine + (S)-Reticuline [EC 2.1.1.115]. Catalysed by (RS)-1-benzyl-1,2,3,4-tetrahydroisoquinoline N-methyltransferase (CNMT, K13384).
* (S)-Norreticuline => (S)-Norlaudanine. Reaction R11731: (S)-Norreticuline + S-Adenosyl-L-methionine <=> (S)-Norlaudanine + S-Adenosyl-L-homocysteine [EC 2.1.1.-]. Catalysed by norreticuline-7-O-methyltransferase (N7OMT, K22088).
* (S)-Norlaudanine => (S)-Tetrahydropapaverine. Reaction R11740: (S)-Norlaudanine + S-Adenosyl-L-methionine <=> (S)-Tetrahydropapaverine + S-Adenosyl-L-homocysteine.
* (S)-Tetrahydropapaverine => Papaverine. Reaction R11748: (S)-Tetrahydropapaverine + 2 Oxygen <=> Papaverine + 2 Hydrogen peroxide [EC 1.3.3.8]. Catalysed by tetrahydroprotoberberine oxidase / dihydrobenzophenanthridine oxidase (STOX, DBOX, K22089).
* (S)-6-O-Methylnorlaudanosoline => (S)-Nororientaline. Reaction R05213: S-Adenosyl-L-methionine + (S)-6-O-Methylnorlaudanosoline <=> S-Adenosyl-L-homocysteine + (S)-Nororientaline [EC 2.1.1.121]. Enzyme: 6-O-methylnorlaudanosoline 5'-O-methyltransferase.
* (S)-6-O-Methylnorlaudanosoline => 3'-Hydroxy-N-methyl-(S)-coclaurine. Reaction R08794: S-Adenosyl-L-methionine + (S)-6-O-Methylnorlaudanosoline <=> S-Adenosyl-L-homocysteine + 3'-Hydroxy-N-methyl-(S)-coclaurine [EC 2.1.1.115]. Catalysed by (RS)-1-benzyl-1,2,3,4-tetrahydroisoquinoline N-methyltransferase (CNMT, K13384).
* Dopamine => 3,4-Dihydroxyphenylacetaldehyde. Reaction R04300: Dopamine + H2O + Oxygen <=> 3,4-Dihydroxyphenylacetaldehyde + Ammonia + Hydrogen peroxide [EC 1.4.3.21, 1.4.3.4, 1.4.9.2, 1.4.3.-]. Catalysed by monoamine oxidase (MAO, aofH, K00274); primary-amine oxidase (AOC3, AOC2, K00276); aralkylamine dehydrogenase light chain (aauA, K13371); aralkylamine dehydrogenase heavy chain (aauB, K13372). Genes: human MAOA, MAOB, AOC2, AOC3; Arabidopsis AT1G31670, AT1G31690, AT1G31710, CuAO1, AT2G42490, AT3G43670, AT4G12290, AO1; E. coli tynA.
* Dopamine + Secologanin => Deacetylipecoside. Reaction R05749: Dopamine + Secologanin <=> Deacetylipecoside + H2O [EC 3.5.99.16]. Enzyme: 4.3.3.5 4'-demethylrebeccamycin synthase.
* Reaction R05887: Deacetylipecoside <=> Demethylalangiside. Non-enzymatic.
* Reaction R05888: Demethylalangiside <=> Alangiside.
* Reaction R13192: Deacetylipecoside <=> Ipecoside.
* Ipecoside => Ipecoside aglycone. Reaction R13191: Ipecoside + H2O <=> Ipecoside aglycone + D-Glucose [EC 3.2.1.220]. Catalysed by ipecoside beta-D-glucosidase (GLU1, K22092).
* Dopamine + Secologanin => Deacetylisoipecoside. Reaction R05750: Dopamine + Secologanin <=> Deacetylisoipecoside + H2O [EC 3.5.99.15]. Enzyme: 4.3.3.4 Transferred to.
* Reaction R05889: Deacetylisoipecoside <=> Demethylisoalangiside. Non-enzymatic.
* Reaction R05890: Demethylisoalangiside <=> Isoalangiside.
* Deacetylisoipecoside => 6-O-Methyldeacetylisoipecoside. Reaction R11681: Deacetylisoipecoside + S-Adenosyl-L-methionine <=> 6-O-Methyldeacetylisoipecoside + S-Adenosyl-L-homocysteine [EC 2.1.1.-]. Catalysed by 7'-O-demethylcephaeline/cephaeline O-methyltransferase (OMT, K22091).
* 6-O-Methyldeacetylisoipecoside => 6-O-Methyl-N-deacetylisoipecoside aglycon. Reaction R11682: 6-O-Methyldeacetylisoipecoside + H2O <=> D-Glucose + 6-O-Methyl-N-deacetylisoipecoside aglycon [EC 3.2.1.220, 3.2.1.-]. Catalysed by ipecoside beta-D-glucosidase (GLU1, K22092).
* Reaction R11683: 6-O-Methyl-N-deacetylisoipecoside aglycon <=> Protoemetine.
* Reaction R05894: Protoemetine <=> Tubulosine.
* Protoemetine => Deoxytubulosine. Reaction R05895: Protoemetine + Tryptamine <=> Deoxytubulosine.
* Reaction R05896: Deoxytubulosine <=> Alangimarckine.
* Reaction R05897: Protoemetine <=> Ankorine.
* Dopamine + Protoemetine => 7'-O-Demethylcephaeline. Reaction R11684: Protoemetine + Dopamine <=> 7'-O-Demethylcephaeline + H2O.
* 7'-O-Demethylcephaeline => Cephaeline. Reaction R11685: 7'-O-Demethylcephaeline + S-Adenosyl-L-methionine <=> Cephaeline + S-Adenosyl-L-homocysteine [EC 2.1.1.395, 2.1.1.-]. Catalysed by 7'-O-demethylcephaeline/cephaeline O-methyltransferase (OMT, K22091).
* Cephaeline => Emetine. Reaction R11686: Cephaeline + S-Adenosyl-L-methionine <=> Emetine + S-Adenosyl-L-homocysteine [EC 2.1.1.396, 2.1.1.-]. Catalysed by 7'-O-demethylcephaeline/cephaeline O-methyltransferase (OMT, K22091).
* Reaction R08444: Dopamine <=> Mescaline.
* Dopamine => Anhalamine. Reaction R08445: R08445.
* Reaction R08447: Dopamine + 4-Hydroxydihydrocinnamaldehyde <=> (S)-Autumnaline.
* (S)-Autumnaline => Isoandrocymbine. Reaction R08448: (S)-Autumnaline + NADPH + Oxygen + H+ <=> Isoandrocymbine + NADP+ + 2 H2O [EC 1.14.21.-].
* Isoandrocymbine => O-Methylandrocymbine. Reaction R08449: Isoandrocymbine + S-Adenosyl-L-methionine <=> O-Methylandrocymbine + S-Adenosyl-L-homocysteine [EC 2.1.1.-].
* Reaction R08450: O-Methylandrocymbine <=> N-Formyldemecolcine.
* N-Formyldemecolcine => Demecolcine. Reaction R08451: N-Formyldemecolcine + H2O <=> Demecolcine + Formate.
* Reaction R08452: Demecolcine <=> Deacetylcolchicine.
* Deacetylcolchicine => Colchicine. Reaction R08453: Deacetylcolchicine + Acetyl-CoA <=> Colchicine + CoA [EC 2.3.1.-].
* Reaction R08454: (S)-Autumnaline <=> Floramultine.
* Floramultine => Kreysigine. Reaction R08455: Floramultine + S-Adenosyl-L-methionine <=> Kreysigine + S-Adenosyl-L-homocysteine [EC 2.1.1.-].
* Reaction R08513: Dopamine <=> Anhalonidine.
* Anhalonidine => Anhalonine. Reaction R08446: Anhalonidine + S-Adenosyl-L-methionine <=> Anhalonine + S-Adenosyl-L-homocysteine [EC 2.1.1.-].
* (R)-N-Methylcoclaurine + (S)-Coclaurine => 2'-Norberbamunine. Reaction R05210: (S)-Coclaurine + (R)-N-Methylcoclaurine + [Reduced NADPH---hemoprotein reductase] + Oxygen <=> 2'-Norberbamunine + [Oxidized NADPH---hemoprotein reductase] + 2 H2O [EC 1.14.19.66]. Catalysed by berbamunine synthase (CYP80A1, K13387).
* Reaction R08456: (S)-Coclaurine <=> (S)-6-O-Methylnorlaudanosoline.
* (R)-N-Methylcoclaurine + (S)-N-Methylcoclaurine => Berbamunine. Reaction R04694: (S)-N-Methylcoclaurine + (R)-N-Methylcoclaurine + [Reduced NADPH---hemoprotein reductase] + Oxygen <=> Berbamunine + [Oxidized NADPH---hemoprotein reductase] + 2 H2O [EC 1.14.19.66]. Catalysed by berbamunine synthase (CYP80A1, K13387).
* (S)-N-Methylcoclaurine => Tubocurarine. Reaction R08458: (S)-N-Methylcoclaurine + (R)-N-Methylcoclaurine <=> Tubocurarine.
* (S)-N-Methylcoclaurine => (+)-Tetrandrine. Reaction R08459: 2 (S)-N-Methylcoclaurine <=> (+)-Tetrandrine.
* L-Tyrosine => 3,4-Dihydroxy-L-phenylalanine. Reaction R00031: Oxygen + 2 L-Tyrosine <=> 2 3,4-Dihydroxy-L-phenylalanine [EC 1.10.3.1, 1.14.18.1]. Catalysed by polyphenol oxidase (K00422).
* 3,4-Dihydroxy-L-phenylalanine => Dopamine. Reaction R02080: 3,4-Dihydroxy-L-phenylalanine <=> Dopamine + CO2 [EC 4.1.1.25, 4.1.1.28]. Catalysed by tyrosine decarboxylase (TYDC, K01592); aromatic-L-amino-acid/L-tryptophan decarboxylase (DDC, TDC, K01593). Genes: human DDC; Arabidopsis TYRDC, AAS.
* L-Tyrosine => 3-(4-Hydroxyphenyl)pyruvate. Reaction R00729: L-Tyrosine + H2O + Oxygen <=> 3-(4-Hydroxyphenyl)pyruvate + Ammonia + Hydrogen peroxide [EC 1.4.3.2]. Catalysed by L-amino-acid oxidase (IL4I1, K03334). Genes: human IL4I1.
* 3-(4-Hydroxyphenyl)pyruvate => 4-Hydroxyphenylacetaldehyde. Reaction R03341: 3-(4-Hydroxyphenyl)pyruvate <=> 4-Hydroxyphenylacetaldehyde + CO2 [EC 4.1.1.80]. Enzyme: 4-hydroxyphenylpyruvate decarboxylase.
* L-Tyrosine => 3,4-Dihydroxy-L-phenylalanine. Reaction R00731: L-Tyrosine + Oxygen <=> 3,4-Dihydroxy-L-phenylalanine + H2O [EC 1.14.18.1]. Catalysed by tyrosinase (TYR, K00505). Genes: human TYR.
* L-Tyrosine => 3-(4-Hydroxyphenyl)pyruvate. Reaction R00734: L-Tyrosine + 2-Oxoglutarate <=> 3-(4-Hydroxyphenyl)pyruvate + L-Glutamate [EC 2.6.1.1, 2.6.1.5, 2.6.1.57, 2.6.1.9]. Catalysed by aspartate aminotransferase, chloroplastic (ASP5, K00811); aspartate aminotransferase (aspB, K00812); aspartate aminotransferase (aspC, K00813); tyrosine aminotransferase (TAT, K00815); aromatic-amino-acid transaminase (tyrB, K00832); aromatic amino acid aminotransferase I / 2-aminoadipate transaminase (ARO8, K00838); aspartate aminotransferase (yhdR, K11358); aspartate aminotransferase, cytoplasmic (GOT1, AAT2, K14454); aspartate aminotransferase, mitochondrial (GOT2, K14455); bifunctional aspartate aminotransferase and glutamate/aspartate-prephenate aminotransferase (PAT, AAT, K15849). Genes: human TAT, GOT1L1, GOT1, GOT2; budding yeast ARO8, AAT2, AAT1; Arabidopsis ASP5, TAT3, AT4G23590, AT4G28410, AT4G28420, AT5G36160, TAT7, ASP4, ASP3, ASP2, ASP1, AAT; E. coli aspC, tyrB.
* L-Tyrosine => Tyramine. Reaction R00736: L-Tyrosine <=> Tyramine + CO2 [EC 4.1.1.25, 4.1.1.28]. Catalysed by tyrosine decarboxylase (TYDC, K01592); aromatic-L-amino-acid/L-tryptophan decarboxylase (DDC, TDC, K01593). Genes: human DDC; Arabidopsis TYRDC, AAS.
* Tyramine => Dopamine. Reaction R02383: Tyramine + Oxygen + NADH + H+ <=> Dopamine + NAD+ + H2O [EC 1.14.18.1, 1.14.13.-]. Catalysed by tyrosinase (TYR, K00505). Genes: human TYR.
* 3,4-Dihydroxybenzaldehyde + Tyramine => Norcraugsodine. Reaction R08436: Tyramine + 3,4-Dihydroxybenzaldehyde <=> Norcraugsodine + H2O.
* Norcraugsodine => Norbelladine. Reaction R11751: Norcraugsodine + NADPH + H+ <=> Norbelladine + NADP+ [EC 1.4.1.-]. Catalysed by noroxomaritidine/norcraugsodine reductase (NR, K22090).
* Norbelladine => 4'-O-Methylnorbelladine. Reaction R08437: Norbelladine + S-Adenosyl-L-methionine <=> 4'-O-Methylnorbelladine + S-Adenosyl-L-homocysteine [EC 2.1.1.336]. Catalysed by norbelladine O-methyltransferase (N4OMT, K21311).
* Reaction R08438: 4'-O-Methylnorbelladine <=> Noroxopluviine.
* Reaction R11752: Noroxopluviine <=> Caranine.
* Reaction R11753: Caranine <=> Lycorine.
* 4'-O-Methylnorbelladine => N-Demethylnarwedine. Reaction R08440: 4'-O-Methylnorbelladine + [Reduced NADPH---hemoprotein reductase] + Oxygen <=> N-Demethylnarwedine + [Oxidized NADPH---hemoprotein reductase] + 2 H2O [EC 1.14.19.-]. Catalysed by noroxomaritidine synthase (CYP96T1, K21208).
* N-Demethylnarwedine => Norgalanthamine. Reaction R08442: N-Demethylnarwedine + NADPH <=> Norgalanthamine + NADP+ [EC 1.1.1.-].
* Norgalanthamine => Galanthamine. Reaction R08441: Norgalanthamine + S-Adenosyl-L-methionine <=> Galanthamine + S-Adenosyl-L-homocysteine [EC 2.1.1.-].
* 4'-O-Methylnorbelladine => (4aS,10bR)-Noroxomaritidine. Reaction R11482: 4'-O-Methylnorbelladine + [Reduced NADPH---hemoprotein reductase] + Oxygen <=> (4aS,10bR)-Noroxomaritidine + [Oxidized NADPH---hemoprotein reductase] + 2 H2O [EC 1.14.19.50]. Catalysed by noroxomaritidine synthase (CYP96T1, K21208).
* Reaction R11758: (4aS,10bR)-Noroxomaritidine <=> Maritinamine.
* Reaction R11759: (4aS,10bR)-Noroxomaritidine <=> (-)-8-Demethylmaritidine.
* Reaction R11760: (-)-8-Demethylmaritidine <=> Vittatine.
* Reaction R11761: Vittatine <=> Haemanthamine.
* 4'-O-Methylnorbelladine => (4aR,10bS)-Noroxomaritidine. Reaction R11483: 4'-O-Methylnorbelladine + [Reduced NADPH---hemoprotein reductase] + Oxygen <=> (4aR,10bS)-Noroxomaritidine + [Oxidized NADPH---hemoprotein reductase] + 2 H2O [EC 1.14.19.50]. Catalysed by noroxomaritidine synthase (CYP96T1, K21208).
* Reaction R11754: (4aR,10bS)-Noroxomaritidine <=> (4aR,10bS)-Normaritidine.
* Reaction R08439: (4aR,10bS)-Normaritidine <=> Crinine.
* Reaction R11756: (4aR,10bS)-Noroxomaritidine <=> Elwesine.
* (R)-N-Methylcoclaurine => Guattegaumerine. Reaction R05215: 2 (R)-N-Methylcoclaurine + [Reduced NADPH---hemoprotein reductase] + Oxygen <=> Guattegaumerine + [Oxidized NADPH---hemoprotein reductase] + 2 H2O [EC 1.14.19.66]. Catalysed by berbamunine synthase (CYP80A1, K13387).
* (R)-Norreticuline => (R)-Reticuline. Reaction R05216: S-Adenosyl-L-methionine + (R)-Norreticuline <=> S-Adenosyl-L-homocysteine + (R)-Reticuline [EC 2.1.1.115]. Catalysed by (RS)-1-benzyl-1,2,3,4-tetrahydroisoquinoline N-methyltransferase (CNMT, K13384).
* L-Tyrosine => 3,4-Dihydroxy-L-phenylalanine. Reaction R07212: L-Tyrosine + Tetrahydrobiopterin + Oxygen <=> 3,4-Dihydroxy-L-phenylalanine + 4a-Hydroxytetrahydrobiopterin [EC 1.14.16.2]. Catalysed by tyrosine 3-monooxygenase (TH, K00501). Genes: human TH.
* Reaction R08435: 4-Coumarate <=> 3,4-Dihydroxybenzaldehyde.
* L-Tyrosine => 4-Hydroxyphenylacetaldehyde. Reaction R11917: L-Tyrosine + Oxygen + H2O <=> 4-Hydroxyphenylacetaldehyde + CO2 + Ammonia + Hydrogen peroxide [EC 4.1.1.108]. Catalysed by 4-hydroxyphenylacetaldehyde synthase (TYRDC-2, K22327).
* Links Dihydrochelerythrine and Chelerythrine. Reaction R13762: Dihydrochelerythrine + Oxygen <=> Chelerythrine + Hydrogen peroxide [EC 1.5.3.12]. Catalysed by tetrahydroprotoberberine oxidase / dihydrobenzophenanthridine oxidase (STOX, DBOX, K22089).

Other compounds on the map
* N-Methyltyramine (C02442)
* 3-Methoxytyramine (C05587)
* Hordenine (C06199)
* N-Methylmescaline (C08310)
* 3-Methoxy-4,5-dihydroxyphenethylamine (C23186)
* 3,5-Dimethoxy-4-hydroxyphenethylamine (C23187)
* 3,4-Dimethoxy-5-hydroxyphenethylamine (C23188)
* 6-Hydroxyallocryptopine (C23232)

Modules
* Sanguinarine biosynthesis, (S)-reticuline => sanguinarine (M00945)
* Reticuline biosynthesis, dopamine + 4HPAA => (S)-reticuline (M00943)
* Morphine biosynthesis, (S)-reticuline => morphine (M00944)
* Noscapine biosynthesis, (S)-reticuline => noscapine (M00946)

Related pathways
* Tyrosine metabolism (map00350)
* Phenylalanine metabolism (map00360)
* Phenylalanine, tyrosine and tryptophan biosynthesis (map00400)
* Monoterpenoid biosynthesis (map00902)

Cross-references
* GO: 0033075

References
* Morishige T et al. Molecular characterization of the S-adenosyl-L-methionine:3'-hydroxy-N-methylcoclaurine 4'-O-methyltransferase involved in isoquinoline alkaloid biosynthesis in Coptis japonica. J Biol Chem 275:23398-405 (2000) doi:10.1074/jbc.M002439200
* Morishige T et al. Molecular cloning of columbamine O-methyltransferase from cultured Coptis japonica cells. Eur J Biochem 269:5659-67 (2002) doi:10.1046/j.1432-1033.2002.03275.x
* Ounaroon A et al. (R,S)-Reticuline 7-O-methyltransferase and (R,S)-norcoclaurine 6-O-methyltransferase of Papaver somniferum - cDNA cloning and characterization of methyl transfer enzymes of alkaloid biosynthesis in opium poppy. Plant J 36:808-19 (2003) doi:10.1046/j.1365-313X.2003.01928.x
* Ikezawa N et al. Molecular cloning and characterization of CYP80G2, a cytochrome P450 that catalyzes an intramolecular C-C phenol coupling of (S)-reticuline in magnoflorine biosynthesis, from cultured Coptis japonica cells. J Biol Chem 283:8810-21 (2008) doi:10.1074/jbc.M705082200
* Facchini PJ and De Luca V. Opium poppy and Madagascar periwinkle: model non-model systems to investigate alkaloid biosynthesis in plants. Plant J 54:763-84 (2008) doi:10.1111/j.1365-313X.2008.03438.x
* Minami H et al. Microbial production of plant benzylisoquinoline alkaloids. Proc Natl Acad Sci U S A 105:7393-8 (2008) doi:10.1073/pnas.0802981105
* Rueffer M et al. The formation of corydaline and related alkaloids in Corydalis cava in vivo and in vitro. Can J Chem 72:170-175 (1994) doi:10.1139/v94-026
* Sekine Y et al. Mammalian alkaloids: O-methylation of (+-)-norcoclaurine-1-carboxylic acid and related isoquinolines including (S)- and (R)-norcoclaurine with 14C-labeled S-adenosyl-L-methionine in presence of mammalian catechol O-methyltransferase. Helv Chim Acta 73:426-432 (1990) doi:10.1002/hlca.19900730222
* De-Eknamkul W et al. Enzymic 10-hydroxylation and 10-O-methylation of dihydrosanguinarine in dihydrochelirubine formation by Eschscholtzia. Phytochemistry 31:2713-2717 (1992) doi:10.1016/0031-9422(92)83617-8
* Kammerer L et al. Enzymic 12-hydroxylation and 12-O-methylation of dihydrochelirubine in dihydromacarpine formation by Thalictrum bulgaricum. Phytochemistry 36:1409-1416 (1994) doi:10.1016/S0031-9422(00)89732-0
* Schumacher HM and Zenk MH. Partial purification and characterization of dihydrobenzophenanthridine oxidase from Eschscholtzia californica cell suspension cultures. Plant Cell Rep 7:43-6 (1988) doi:10.1007/BF00272975
* Rueffer M and Zenk MH. Enzymatic formation of protopines by a microsomal cytochrome P-450 system of Corydalis vaginans. Tetrahedron Lett 28:5307-5310 (1987) doi:10.1016/S0040-4039(00)96715-7
* PubMed ids linked to this entry: 10811648, 12423366, 14675446, 18230623, 18476877, 18492807, 24241413
